MNXR116204: reaction in the MetaNetX namespace

Reaction: 3-hydroxybenzoyl-CoA (MNXM1307) + a reduced two electron carrier (MNXM36) + O2 (MNXM735438) = CoA (MNXM727276) + 2,5-dihydroxybenzoate (MNXM850) + Acceptor (MNXM8975)
Not balanced or not checked.
Compounds:
- 3-hydroxybenzoyl-CoA (MNXM1307; chebi:57342), C28H36N7O18P3S, charge -4, SMILES CC(C)(COP(=O)([O-])OP(=O)([O-])OC[C@H]1O[C@@H](N2C=NC3=C2N=CN=C3N)[C@H](O)[C@@H]1OP(=O)([O-])[O-])[C@@H](O)C(=O)NCCC(=O)NCCSC(=O)C1=CC(O)=CC=C1
- a reduced two electron carrier (MNXM36; metacycM:Donor-H2), H4*, charge 0, SMILES [H][*]([H])([H])[H]
- O2 (MNXM735438; chebi:15379), O2, charge 0, SMILES O=O
- CoA (MNXM727276; chebi:57287), C21H32N7O16P3S, charge -4, SMILES CC(C)(COP(=O)([O-])OP(=O)([O-])OC[C@H]1O[C@@H](N2C=NC3=C2N=CN=C3N)[C@H](O)[C@@H]1OP(=O)([O-])[O-])[C@@H](O)C(=O)NCCC(=O)NCCS
- 2,5-dihydroxybenzoate (MNXM850; chebi:58044), C7H5O4, charge -1, SMILES O=C([O-])C1=C(O)C=CC(O)=C1
- Acceptor (MNXM8975; keggC:C00028)

The same reaction in each source database:
- MetaCyc R246-RXN: 3-hydroxybenzoyl-CoA + dioxygen + a reduced two electron carrier => gentisate + coenzyme A + H+ + an oxidized electron carrier
- ModelSEED rxn47117: O2 + 3-Hydroxybenzoyl-CoA + Donor-H2 = CoA + H+ + Gentisate + Acceptor
